Relations of Homo sapiens MDH1 in Recon X, through Pathway Commons
These relations were computed from reaction records, so a cited paper may support only one of the underlying steps.

MDH1 catalyses a step that follows the step catalysed by ABCD1 [PMID 9933076, 14598172, 15565635]; ACLY [PMID 1371749, 2295639, 2775751, 3052244, 6625603, 9933076 and 12 more]; CLYBL [PMID 6625603, 9933076, 11741334, 15565635, 24334609]; FASN [PMID 4424886, 4441366, 5099217, 8329439, 9933076, 10585886 and 4 more]; FH [PMID 409634, 6625603, 9933076, 15565635]; GOT1 [PMID 2225456, 2241899, 2775751, 3052244, 3346220, 6625603 and 10 more]; SLC25A10 [PMID 4441366, 9933076, 14598172, 15565635]; SLC25A11 [PMID 9933076, 14598172, 15565635].
MDH1 catalyses a step that precedes the step catalysed by FASN [PMID 4424886, 4441366, 5099217, 8329439, 9933076, 10585886 and 4 more]; FH [PMID 9933076, 15565635]; GOT1 [PMID 2225456, 3346220, 6625603, 6930651, 7460273, 9933076 and 2 more]; ME1 [PMID 1935931, 1993674, 2775751, 3052244, 6625603, 7757881 and 10 more]; PCK1 [PMID 2981716, 6625603, 8325643, 9933076, 13438893, 15565635 and 3 more]; SLC25A10 [PMID 2775751, 3052244, 4441366, 9933076, 10585886, 14598172 and 5 more]; SLC25A11 [PMID 2775751, 3052244, 4687397, 8597574, 9933076, 14598172 and 8 more].
MDH1 controls consumption of (S)-3-sulfonatolactate(2-) [PMID 3346220, 15758220]; (S)-malate(2-) [PMID 6625603, 9933076, 15565635]; 3-sulfonatopyruvate(2-) [PMID 3346220, 15758220]; Oxaloacetate [PMID 9933076, 15565635].
MDH1 controls production of (S)-3-sulfonatolactate(2-) [PMID 3346220, 15758220]; (S)-malate(2-) [PMID 2775751, 3052244, 6625603, 9933076, 15565635, 22971926 and 3 more]; 3-sulfonatopyruvate(2-) [PMID 3346220, 15758220]; Oxaloacetate [PMID 9933076, 15565635].